9 reactions in ModelSEED biochemistry, ordered through shared intermediates.

1. rxn20527 | RXN-13313.c | H2O + phosphatidylglycerophosphate (1-18:1(9Z), 2-16:1) => Phosphate + 1-18:1-2-16:0-phosphatidylglycerol | EC 3.1.3.27; dG'0 -2.9 +/- 0.3 kcal/mol (eQuilibrator)
2. rxn20547 | 3-phosphatidyl-1'-glycerol-3'-phosphate synthase | Glycerol-3-phosphate + CDPDIACYLGLYCEROL <=> CMP + H+ + L-1-PHOSPHATIDYL-GLYCEROL-P | EC 2.7.8.5
3. rxn20526 | phosphatidylglycerol phosphatase | H2O + L-1-PHOSPHATIDYL-GLYCEROL-P <=> Phosphate + L-1-PHOSPHATIDYL-GLYCEROL | EC 3.1.3.27
4. rxn46166 | unnamed reaction | L-1-PHOSPHATIDYL-ETHANOLAMINE + L-1-PHOSPHATIDYL-GLYCEROL <=> Aminoethanol + CARDIOLIPIN
5. rxn20553 | 3-phosphatidyl-1'-glycerol-3'-phosphate synthase | Glycerol-3-phosphate + CDP-1,2-dipalmitoylglycerol <=> CMP + H+ + 1,2-dipalmitoyl-phosphatidylglycerol-phosphate | EC 2.7.8.5
6. rxn36937 | phosphatidylglycerol phosphatase | H2O + 1,2-dipalmitoyl-phosphatidylglycerol-phosphate => Phosphate + 1,2-dihexadecanoyl-sn-glycero-3-phospho-(1'-sn-glycerol) | EC 3.1.3.27; dG'0 -2.9 +/- 0.3 kcal/mol (eQuilibrator)
7. rxn36938 | phosphatidylglycerol phosphatase | H2O + Phosphatidylglycerophosphate (dihexadec-9-enoyl, n-C16:1) => Phosphate + phosphatidylglycerol (dihexadec-9-enoyl, n-C16:1) | EC 3.1.3.27; dG'0 -2.9 +/- 0.3 kcal/mol (eQuilibrator)
8. rxn36951 | 3-phosphatidyl-1'-glycerol-3'-phosphate synthase | Glycerol-3-phosphate + CDP-1,2-dioctadecanoylglycerol <=> CMP + H+ + phosphatidylglycerophosphate (dioctadecanoyl, n-C18:0) | EC 2.7.8.5
9. rxn36936 | phosphatidylglycerol phosphatase | H2O + phosphatidylglycerophosphate (dioctadecanoyl, n-C18:0) => Phosphate + phosphatidylglycerol (dioctadecanoyl, n-C18:0) | EC 3.1.3.27; dG'0 -2.9 +/- 0.3 kcal/mol (eQuilibrator)

The MetaCyc pathway above is cardiolipin biosynthesis III.
Classes: Cardiolipin Biosynthesis; Phospholipid Biosynthesis; Fatty Acid and Lipid Biosynthesis
Contained in: superpathway of phospholipid biosynthesis I (bacteria)